MNXR119917: alliin lyase

Reaction: methylsulfanol + 2-aminoprop-2-enoate = S-Methylcysteine S-oxide
Mass and charge balanced.
EC numbers: 4.4.1.4 (alliin lyase)

The same reaction in each source database:
- MetaCyc RXN-16176: methiin => methanesulfenate + 2-aminoprop-2-enoate
- ModelSEED rxn45266: 3-methylsulfinyl-L-alanine = Dehydroalanine + methanesulfenate
